AAMP: pathway-derived functional interactions
Reactome functional interaction network. Organism: Homo sapiens.

- AAMP acts on [activation] AREG, BTC, EGF, EPGN, EREG, HBEGF, TGFA.
- AAMP is functionally linked, without direction, to [same complex, same reaction, shared input] EGFR.
- AAMP is functionally linked, without direction, to [same complex, shared input] NOD2, TBXA2R.